Pentose phosphate pathway in Clostridium acetobutylicum ATCC 824
Subsystem of OptFlux repository model iCAC490, a genome-scale metabolic model of Clostridium acetobutylicum ATCC 824. It holds 11 reactions and 7 genes.

1. ATP:D-ribose 5-phosphotransferase (R01051), EC 2.7.1.15
   ATP + D-Ribose ⇌ ADP + 0.84 H+ + D-Ribose 5-phosphate  (cytoplasm)
   Genes: Unassigned

2. ATP:D-ribose-5-phosphate diphosphotransferase (R01049), EC 2.7.6.1
   ATP + D-Ribose 5-phosphate → AMP + 0.84 H+ + 5-Phospho-alpha-D-ribose 1-diphosphate  (cytoplasm)
   Genes: CAC0819|CAC3221

3. D-ribose-5-phosphate aldose-ketose-isomerase (R01056), EC 5.3.1.6
   0.09 H+ + D-Ribose 5-phosphate ⇌ D-Ribulose 5-phosphate  (cytoplasm)
   Genes: CAC0726|CAC1431|CAC2880

4. Sedoheptulose-7-phosphate:D-glyceraldehyde-3-phosphate (R01641), EC 2.2.1.1
   0.06 H+ + D-Ribose 5-phosphate + D-Xylulose 5-phosphate ⇌ D-Glyceraldehyde 3-phosphate + Sedoheptulose 7-phosphate  (cytoplasm)
   Genes: CAC0944|CAC1348

5. sedoheptulose-7-phosphate:D-glyceraldehyde-3-phosphate (R01827), EC 2.2.1.2
   D-Glyceraldehyde 3-phosphate + Sedoheptulose 7-phosphate ⇌ 0.06 H+ + D-Fructose 6-phosphate + D-Erythrose 4-phosphate  (cytoplasm)
   Genes: CAC1347

6. beta-D-Fructose 6-phosphate:D-glyceraldehyde-3-phosphate (R01830), EC 2.2.1.1
   0.13 H+ + D-Fructose 6-phosphate + D-Glyceraldehyde 3-phosphate ⇌ D-Xylulose 5-phosphate + D-Erythrose 4-phosphate  (cytoplasm)
   Genes: CAC0944|CAC1348

7. D-gluconate hydro-lyase (2-dehydro-3-deoxy-D-gluconate-forming) (R01538), EC 4.2.1.39
   D-Gluconic acid ⇌ H2O + 2-Dehydro-3-deoxy-D-gluconate  (cytoplasm)
   Genes: Unassigned

8. ATP:D-Gluconate 6-phosphotransferase (R01737), EC 2.7.1.12
   ATP + D-Gluconic acid → ADP + 0.71 H+ + 6-Phospho-D-gluconate  (cytoplasm)
   Genes: Unassigned

9. beta-D-Glucose-6-phosphate:NADP+ 1-oxoreductase (R02736), EC 1.1.1.49
   NADP+ + beta-D-Glucose 6-phosphate → NADPH + 0.97 H+ + D-Glucono-1,5-lactone 6-phosphate  (cytoplasm)
   Genes: Unassigned

10. 2-Deoxy-D-ribose 1-phosphate 1,5-phosphomutase (R02749), EC 5.4.2.7
   2-Deoxy-D-ribose 1-phosphate ⇌ 0.06 H+ + 2-Deoxy-D-ribose 5-phosphate  (cytoplasm)
   Genes: CAC2065

11. 2-deoxy-D-ribose-5-phosphate acetaldehyde-lyase (R01066), EC 4.1.2.4
   0.05 H+ + 2-Deoxy-D-ribose 5-phosphate → Acetaldehyde + D-Glyceraldehyde 3-phosphate  (cytoplasm)
   Genes: CAC1545